Hebp1 (MGI:MGI:1333880)
GO-CAM causal activity model. Organism: Mus musculus.

Annotated activities:
- Hebp1 has heme binding [PMID 9813049]
- Hebp1 acts causally upstream of or within heme metabolic process [PMID 12413491]
Other statements:
- Hebp1 (located in cytoplasm) [PMID 12413491]
- Hebp1 (located in cytosol) [PMID 9813049]
- Hebp1 (located in mitochondrion (part of brain)) [PMID 14651853]
- Hebp1 (located in mitochondrion (part of heart)) [PMID 14651853]
- Hebp1 (located in mitochondrion (part of liver)) [PMID 14651853]
- Hebp1 (located in mitochondrion (part of metanephros)) [PMID 14651853]